One subsystem of iSynCJ816, a genome-scale metabolic model of Synechocystis sp. PCC 6803: 2 reactions and 2 genes.
The model file names no subsystems; reactions are grouped by the subsystem or pathway that their identifiers have in BiGG, VMH, KEGG or MetaCyc, so a group may be only a fragment of its pathway.

- 2 Reduced ferredoxin + 2 H+ + Nitrate => 2 Oxidized ferredoxin + H2O + Nitrite in the cytosol. Ferredoxin-nitrate reductase (EC 1.7.7.2), encoded by SGL_RS06575. KEGG R00791; MetaNetX MNXR101913.
- 2-Oxoglutarate + 2 Reduced ferredoxin + L-Glutamine + 2 H+ => 2 Oxidized ferredoxin + 2 L-Glutamate in the cytosol. L-glutamate ferredoxin oxidoreductase (EC 1.4.7.1), encoded by SGL_RS17380. KEGG R00021; MetaNetX MNXR100245.

Subsystem: Nitrogen metabolism